Pathway figure: Biosynthetic pathways for alkaloids derived from l-Trp
Paper: Advances in the microbial biosynthesis of ʟ-tryptophan and its derivatives. Honghao Li, et al. Biodes Res. 2025 Dec;7(4). PMC13109307, F4

Caption: Biosynthetic pathways for alkaloids derived from l-Trp.Orange represents the enzymes from S. cerevisiae, and black represents the enzymes from E. coli. Heterologous genes and enzymes are indicated in blue. Group 1 contains SnvGO, SnvNS1, SnvNS2, SnvNO, and SnvWS. Group 2 contains GO, Redox1, Redox2, SAT, PAS, DPAS, CS, and TS. Group 3 contains T16H, 16OMT, T3O, T3R, and NMT. IDI1, the gene encoding isopentenyl diphosphate delta-isomerase 1; ERG20, the gene encoding farnesyl pyrophosphate synthase; idi, the gene encoding isopentenyl diphosphate isomerase; ispA, the gene encoding farnesyl diphosphate synthase; GES, geraniol synthase; G8H, geraniol 8-hydroxylase; GOR, 8-hydroxygeraniol oxidoreductase; MLPL, major latex protein-like; ISY, synthase; IO, iridoid oxidase; CYPADH2, cytochrome P450 alcohol dehydrogenase; 7DLGT, 7-deoxyloganetic acid transferase; 7DLH, 7-deoxyloganic acid hydroxylase; LAMT, loganic acid O-methyltransferase; SLS, secologanin synthase; STR, strictosidine synthase; SGD, strictosidine β-glucosidase; GS, geissoschizine synthase; GO, geissoschizine oxidase; Redox1, protein redox 1; Redox2, protein redox 2; SAT, stemmadenine-O-acetyltransferase; PAS, precondylocarpine acetate synthase; DPAS, dihydroprecondylocarpine synthase; CS, catharanthine synthase; TS, tabersonine synthase; T16H, tabersonine 16-hydroxylase; 16OMT, tabersonine 16-O-methyltransferase; T3O, tabersonine 3-oxygenase; T3R, 16-Methoxy2,3-dihydro-3-hydroxytabersonine synthase; NMT, 3-Hydroxy-16-methoxy-2,3-dihydrotabersonine-N-methyltransferase; D4H, deacetoxyvindoline 4-hydroxylase; DAT, deacetylvindoline-O-acetyltransferase; PRX1, Class III peroxidase; SnvGO, the gene encoding geissoschizine oxidase; SnvNS1, the gene encoding norfluorocurarine synthase 1; SnvNS2, the gene encoding norfluorocurarine synthase 2; SnvNO, the gene encoding norfluorocurarine oxidase; SnvWS, the gene encoding Wieland–Gumlich aldehyde synthase; SnvAT, the gene encoding a BAHD acyltransferase
